MIR3689E (Homo sapiens): relations recorded in Comparative Toxicogenomics Database

MIR3689E is affected by Lactic Acid [PMID 30851411].